One subsystem of iLB1027_lipid, a genome-scale metabolic model of Phaeodactylum tricornutum CCAP 1055/1: 1121 reactions and 6 genes (part 5 of 11).

425. Phospholipid: diacylglycerol acyltransferase (18:1(9Z)/16:0/16:1(9Z))
   1,2-Diacyl-sn-glycerol (1-(9Z)-octadecenoyl,2-hexadecanoyl, 18:1(9Z)/16:0) + Phosphatidylethanolamine (dihexadec-9enoyl, n-C16:1) -> 1-Acyl-sn-glycero-3-phosphoethanolamine (n-C16:1) + Triacylglycerol (18:1(9Z)/16:0/16:1(9Z))  (cytosol)
   Genes: PHATRDRAFT_49702

426. Phospholipid: diacylglycerol acyltransferase (18:1(9Z)/16:0/16:1(9Z))
   1,2-Diacyl-sn-glycerol (1-(9Z)-octadecenoyl,2-hexadecanoyl, 18:1(9Z)/16:0) + Phosphatidylethanolamine(18:0/16:1(9Z)) -> 1-Acyl-sn-glycero-3-phosphoethanolamine (n-C18:0) + Triacylglycerol (18:1(9Z)/16:0/16:1(9Z))  (cytosol)
   Genes: PHATRDRAFT_49702

427. Phospholipid: diacylglycerol acyltransferase (14:0/20:5(5Z,8Z,11Z,14Z,17Z)/14:0)
   1,2-Diacyl-sn-glycerol(14:0/20:5(5Z,8Z,11Z,14Z,17Z)) + Phosphatidylethanolamine (ditetradecanoyl, n-C14:0) -> 1-Acyl-sn-glycero-3-phosphoethanolamine (n-C14:0) + Triacylglycerol (14:0/20:5(5Z,8Z,11Z,14Z,17Z)/14:0)  (cytosol)
   Genes: PHATRDRAFT_49702

428. Phospholipid: diacylglycerol acyltransferase (22:6(4Z,7Z,10Z,13Z,16Z,19Z)/20:5(5Z,8Z,11Z,14Z,17Z)/20:4(5Z,8Z,11Z,14Z))
   1,2-Diacyl-sn-glycerol(22:6(4Z,7Z,10Z,13Z,16Z,19Z)/20:5(5Z,8Z,11Z,14Z,17Z)) + Phosphatidylcholine(16:0/20:4(5Z,8Z,11Z,14Z)) -> 1-16:0-2-lysophosphatidylcholine + Triacylglycerol (22:6(4Z,7Z,10Z,13Z,16Z,19Z)/20:5(5Z,8Z,11Z,14Z,17Z)/20:4(5Z,8Z,11Z,14Z))  (cytosol)
   Genes: PHATRDRAFT_49702

429. Phospholipid: diacylglycerol acyltransferase (18:1(9Z)/16:0/16:1(9Z))
   1,2-Diacyl-sn-glycerol (1-(9Z)-octadecenoyl,2-hexadecanoyl, 18:1(9Z)/16:0) + Phosphatidylethanolamine(18:1(9Z)/16:1(9Z)) -> 1-Acyl-sn-glycero-3-phosphoethanolamine (n-C18:1) + Triacylglycerol (18:1(9Z)/16:0/16:1(9Z))  (cytosol)
   Genes: PHATRDRAFT_49702

430. Phospholipid: diacylglycerol acyltransferase (18:1(9Z)/16:0/16:1(9Z))
   1,2-Diacyl-sn-glycerol (1-(9Z)-octadecenoyl,2-hexadecanoyl, 18:1(9Z)/16:0) + Phosphatidylethanolamine(20:5(5Z,8Z,11Z,14Z,17Z)/16:1(9Z)) -> 1-20:5(5Z,8Z,11Z,14Z,17Z)-2-lysophosphatidylethanolamine + Triacylglycerol (18:1(9Z)/16:0/16:1(9Z))  (cytosol)
   Genes: PHATRDRAFT_49702

431. Phospholipid: diacylglycerol acyltransferase (18:1(9Z)/16:0/16:1(9Z))
   1,2-Diacyl-sn-glycerol (1-(9Z)-octadecenoyl,2-hexadecanoyl, 18:1(9Z)/16:0) + Phosphatidylethanolamine(22:6(4Z,7Z,10Z,13Z,16Z,19Z)/16:1(9Z)) -> 1-22:6(4Z,7Z,10Z,13Z,16Z,19Z)-2-lysophosphatidylethanolamine + Triacylglycerol (18:1(9Z)/16:0/16:1(9Z))  (cytosol)
   Genes: PHATRDRAFT_49702

432. Phospholipid: diacylglycerol acyltransferase (18:1(9Z)/16:0/16:1(9Z))
   1,2-Diacyl-sn-glycerol (1-(9Z)-octadecenoyl,2-hexadecanoyl, 18:1(9Z)/16:0) + Phosphatidylethanolamine(18:2(9Z,12Z)/16:1(9Z)) -> 1-18:2(9Z,12Z)-2-lysophosphatidylethanolamine + Triacylglycerol (18:1(9Z)/16:0/16:1(9Z))  (cytosol)
   Genes: PHATRDRAFT_49702

433. Phospholipid: diacylglycerol acyltransferase (16:1(9Z)/20:4(5Z,8Z,11Z,14Z)/16:0)
   1,2-Diacyl-sn-glycerol(16:1(9Z)/20:4(5Z,8Z,11Z,14Z)) + Phosphatidylcholine(14:0/16:0) -> 1-14:0-2-lysophosphatidylcholine + Triacylglycerol (16:1(9Z)/20:4(5Z,8Z,11Z,14Z)/16:0)  (cytosol)
   Genes: PHATRDRAFT_49702

434. Phospholipid: diacylglycerol acyltransferase (16:1(9Z)/20:4(5Z,8Z,11Z,14Z)/16:0)
   1,2-Diacyl-sn-glycerol(16:1(9Z)/20:4(5Z,8Z,11Z,14Z)) + Phosphatidylcholine(16:0/16:0) -> 1-16:0-2-lysophosphatidylcholine + Triacylglycerol (16:1(9Z)/20:4(5Z,8Z,11Z,14Z)/16:0)  (cytosol)
   Genes: PHATRDRAFT_49702

435. Phospholipid: diacylglycerol acyltransferase (16:0/16:0/16:0)
   1,2-Diacyl-sn-glycerol (dihexadecanoyl, n-C16:0) + Phosphatidylcholine(22:6(4Z,7Z,10Z,13Z,16Z,19Z)/16:0) -> 1-22:6(4Z,7Z,10Z,13Z,16Z,19Z)-2-lysophosphatidylcholine + Triacylglycerol (16:0/16:0/16:0)  (cytosol)
   Genes: PHATRDRAFT_49702

436. Phospholipid: diacylglycerol acyltransferase (16:0/16:0/16:0)
   1,2-Diacyl-sn-glycerol (dihexadecanoyl, n-C16:0) + Phosphatidylcholine(18:2(9Z,12Z)/16:0) -> 1-18:2(9Z,12Z)-2-lysophosphatidylcholine + Triacylglycerol (16:0/16:0/16:0)  (cytosol)
   Genes: PHATRDRAFT_49702

437. Phospholipid: diacylglycerol acyltransferase (16:0/16:0/16:0)
   1,2-Diacyl-sn-glycerol (dihexadecanoyl, n-C16:0) + Phosphatidylethanolamine(14:0/16:0) -> 1-Acyl-sn-glycero-3-phosphoethanolamine (n-C14:0) + Triacylglycerol (16:0/16:0/16:0)  (cytosol)
   Genes: PHATRDRAFT_49702

438. Phospholipid: diacylglycerol acyltransferase (16:0/16:0/16:0)
   1,2-Diacyl-sn-glycerol (dihexadecanoyl, n-C16:0) + Phosphatidylethanolamine (dihexadecanoyl, n-C16:0) -> 1-Acyl-sn-glycero-3-phosphoethanolamine (n-C16:0) + Triacylglycerol (16:0/16:0/16:0)  (cytosol)
   Genes: PHATRDRAFT_49702

439. Phospholipid: diacylglycerol acyltransferase (16:1(9Z)/20:4(5Z,8Z,11Z,14Z)/16:0)
   1,2-Diacyl-sn-glycerol(16:1(9Z)/20:4(5Z,8Z,11Z,14Z)) + Phosphatidylcholine(16:1(9Z)/16:0) -> 1-16:1(9Z)-2-lysophosphatidylcholine + Triacylglycerol (16:1(9Z)/20:4(5Z,8Z,11Z,14Z)/16:0)  (cytosol)
   Genes: PHATRDRAFT_49702

440. Phospholipid: diacylglycerol acyltransferase (16:1(9Z)/20:4(5Z,8Z,11Z,14Z)/16:0)
   1,2-Diacyl-sn-glycerol(16:1(9Z)/20:4(5Z,8Z,11Z,14Z)) + Phosphatidylcholine(18:0/16:0) -> 1-18:0-2-lysophosphatidylcholine + Triacylglycerol (16:1(9Z)/20:4(5Z,8Z,11Z,14Z)/16:0)  (cytosol)
   Genes: PHATRDRAFT_49702

441. Phospholipid: diacylglycerol acyltransferase (16:0/16:0/16:0)
   1,2-Diacyl-sn-glycerol (dihexadecanoyl, n-C16:0) + Phosphatidylethanolamine(16:1(9Z)/16:0) -> 1-Acyl-sn-glycero-3-phosphoethanolamine (n-C16:1) + Triacylglycerol (16:0/16:0/16:0)  (cytosol)
   Genes: PHATRDRAFT_49702

442. Phospholipid: diacylglycerol acyltransferase (16:0/16:0/16:0)
   1,2-Diacyl-sn-glycerol (dihexadecanoyl, n-C16:0) + Phosphatidylethanolamine(18:0/16:0) -> 1-Acyl-sn-glycero-3-phosphoethanolamine (n-C18:0) + Triacylglycerol (16:0/16:0/16:0)  (cytosol)
   Genes: PHATRDRAFT_49702

443. Phospholipid: diacylglycerol acyltransferase (16:1(9Z)/20:4(5Z,8Z,11Z,14Z)/16:0)
   1,2-Diacyl-sn-glycerol(16:1(9Z)/20:4(5Z,8Z,11Z,14Z)) + Phosphatidylcholine(18:1(9Z)/16:0) -> 1-18:1(9Z)-2-lysophosphatidylcholine + Triacylglycerol (16:1(9Z)/20:4(5Z,8Z,11Z,14Z)/16:0)  (cytosol)
   Genes: PHATRDRAFT_49702

444. Phospholipid: diacylglycerol acyltransferase (22:6(4Z,7Z,10Z,13Z,16Z,19Z)/20:5(5Z,8Z,11Z,14Z,17Z)/20:4(5Z,8Z,11Z,14Z))
   1,2-Diacyl-sn-glycerol(22:6(4Z,7Z,10Z,13Z,16Z,19Z)/20:5(5Z,8Z,11Z,14Z,17Z)) + Phosphatidylcholine(16:1(9Z)/20:4(5Z,8Z,11Z,14Z)) -> 1-16:1(9Z)-2-lysophosphatidylcholine + Triacylglycerol (22:6(4Z,7Z,10Z,13Z,16Z,19Z)/20:5(5Z,8Z,11Z,14Z,17Z)/20:4(5Z,8Z,11Z,14Z))  (cytosol)
   Genes: PHATRDRAFT_49702

445. Phospholipid: diacylglycerol acyltransferase (16:1(9Z)/20:4(5Z,8Z,11Z,14Z)/16:0)
   1,2-Diacyl-sn-glycerol(16:1(9Z)/20:4(5Z,8Z,11Z,14Z)) + Phosphatidylcholine(20:5(5Z,8Z,11Z,14Z,17Z)/16:0) -> 1-20:5(5Z,8Z,11Z,14Z,17Z)-2-lysophosphatidylcholine + Triacylglycerol (16:1(9Z)/20:4(5Z,8Z,11Z,14Z)/16:0)  (cytosol)
   Genes: PHATRDRAFT_49702

446. Phospholipid: diacylglycerol acyltransferase (16:1(9Z)/20:4(5Z,8Z,11Z,14Z)/16:0)
   1,2-Diacyl-sn-glycerol(16:1(9Z)/20:4(5Z,8Z,11Z,14Z)) + Phosphatidylcholine(22:6(4Z,7Z,10Z,13Z,16Z,19Z)/16:0) -> 1-22:6(4Z,7Z,10Z,13Z,16Z,19Z)-2-lysophosphatidylcholine + Triacylglycerol (16:1(9Z)/20:4(5Z,8Z,11Z,14Z)/16:0)  (cytosol)
   Genes: PHATRDRAFT_49702

447. Phospholipid: diacylglycerol acyltransferase (16:1(9Z)/20:4(5Z,8Z,11Z,14Z)/16:0)
   1,2-Diacyl-sn-glycerol(16:1(9Z)/20:4(5Z,8Z,11Z,14Z)) + Phosphatidylcholine(18:2(9Z,12Z)/16:0) -> 1-18:2(9Z,12Z)-2-lysophosphatidylcholine + Triacylglycerol (16:1(9Z)/20:4(5Z,8Z,11Z,14Z)/16:0)  (cytosol)
   Genes: PHATRDRAFT_49702

448. Phospholipid: diacylglycerol acyltransferase (16:0/16:0/16:0)
   1,2-Diacyl-sn-glycerol (dihexadecanoyl, n-C16:0) + Phosphatidylethanolamine(18:1(9Z)/16:0) -> 1-Acyl-sn-glycero-3-phosphoethanolamine (n-C18:1) + Triacylglycerol (16:0/16:0/16:0)  (cytosol)
   Genes: PHATRDRAFT_49702

449. Phospholipid: diacylglycerol acyltransferase (16:0/16:0/16:0)
   1,2-Diacyl-sn-glycerol (dihexadecanoyl, n-C16:0) + Phosphatidylethanolamine(20:5(5Z,8Z,11Z,14Z,17Z)/16:0) -> 1-20:5(5Z,8Z,11Z,14Z,17Z)-2-lysophosphatidylethanolamine + Triacylglycerol (16:0/16:0/16:0)  (cytosol)
   Genes: PHATRDRAFT_49702

450. Phospholipid: diacylglycerol acyltransferase (16:0/16:0/16:0)
   1,2-Diacyl-sn-glycerol (dihexadecanoyl, n-C16:0) + Phosphatidylethanolamine(22:6(4Z,7Z,10Z,13Z,16Z,19Z)/16:0) -> 1-22:6(4Z,7Z,10Z,13Z,16Z,19Z)-2-lysophosphatidylethanolamine + Triacylglycerol (16:0/16:0/16:0)  (cytosol)
   Genes: PHATRDRAFT_49702

451. Phospholipid: diacylglycerol acyltransferase (22:6(4Z,7Z,10Z,13Z,16Z,19Z)/20:5(5Z,8Z,11Z,14Z,17Z)/20:4(5Z,8Z,11Z,14Z))
   1,2-Diacyl-sn-glycerol(22:6(4Z,7Z,10Z,13Z,16Z,19Z)/20:5(5Z,8Z,11Z,14Z,17Z)) + Phosphatidylcholine(18:0/20:4(5Z,8Z,11Z,14Z)) -> 1-18:0-2-lysophosphatidylcholine + Triacylglycerol (22:6(4Z,7Z,10Z,13Z,16Z,19Z)/20:5(5Z,8Z,11Z,14Z,17Z)/20:4(5Z,8Z,11Z,14Z))  (cytosol)
   Genes: PHATRDRAFT_49702

452. Phospholipid: diacylglycerol acyltransferase (16:0/16:0/16:0)
   1,2-Diacyl-sn-glycerol (dihexadecanoyl, n-C16:0) + Phosphatidylethanolamine(18:2(9Z,12Z)/16:0) -> 1-18:2(9Z,12Z)-2-lysophosphatidylethanolamine + Triacylglycerol (16:0/16:0/16:0)  (cytosol)
   Genes: PHATRDRAFT_49702

453. Phospholipid: diacylglycerol acyltransferase (16:1(9Z)/20:4(5Z,8Z,11Z,14Z)/16:0)
   1,2-Diacyl-sn-glycerol(16:1(9Z)/20:4(5Z,8Z,11Z,14Z)) + Phosphatidylethanolamine(14:0/16:0) -> 1-Acyl-sn-glycero-3-phosphoethanolamine (n-C14:0) + Triacylglycerol (16:1(9Z)/20:4(5Z,8Z,11Z,14Z)/16:0)  (cytosol)
   Genes: PHATRDRAFT_49702

454. Phospholipid: diacylglycerol acyltransferase (16:1(9Z)/20:4(5Z,8Z,11Z,14Z)/16:0)
   1,2-Diacyl-sn-glycerol(16:1(9Z)/20:4(5Z,8Z,11Z,14Z)) + Phosphatidylethanolamine (dihexadecanoyl, n-C16:0) -> 1-Acyl-sn-glycero-3-phosphoethanolamine (n-C16:0) + Triacylglycerol (16:1(9Z)/20:4(5Z,8Z,11Z,14Z)/16:0)  (cytosol)
   Genes: PHATRDRAFT_49702

455. Phospholipid: diacylglycerol acyltransferase (16:1(9Z)/20:4(5Z,8Z,11Z,14Z)/16:0)
   1,2-Diacyl-sn-glycerol(16:1(9Z)/20:4(5Z,8Z,11Z,14Z)) + Phosphatidylethanolamine(16:1(9Z)/16:0) -> 1-Acyl-sn-glycero-3-phosphoethanolamine (n-C16:1) + Triacylglycerol (16:1(9Z)/20:4(5Z,8Z,11Z,14Z)/16:0)  (cytosol)
   Genes: PHATRDRAFT_49702

456. Phospholipid: diacylglycerol acyltransferase (16:1(9Z)/20:4(5Z,8Z,11Z,14Z)/16:0)
   1,2-Diacyl-sn-glycerol(16:1(9Z)/20:4(5Z,8Z,11Z,14Z)) + Phosphatidylethanolamine(18:0/16:0) -> 1-Acyl-sn-glycero-3-phosphoethanolamine (n-C18:0) + Triacylglycerol (16:1(9Z)/20:4(5Z,8Z,11Z,14Z)/16:0)  (cytosol)
   Genes: PHATRDRAFT_49702

457. Phospholipid: diacylglycerol acyltransferase (16:1(9Z)/20:4(5Z,8Z,11Z,14Z)/16:0)
   1,2-Diacyl-sn-glycerol(16:1(9Z)/20:4(5Z,8Z,11Z,14Z)) + Phosphatidylethanolamine(18:1(9Z)/16:0) -> 1-Acyl-sn-glycero-3-phosphoethanolamine (n-C18:1) + Triacylglycerol (16:1(9Z)/20:4(5Z,8Z,11Z,14Z)/16:0)  (cytosol)
   Genes: PHATRDRAFT_49702

458. Phospholipid: diacylglycerol acyltransferase (16:1(9Z)/20:4(5Z,8Z,11Z,14Z)/16:0)
   1,2-Diacyl-sn-glycerol(16:1(9Z)/20:4(5Z,8Z,11Z,14Z)) + Phosphatidylethanolamine(20:5(5Z,8Z,11Z,14Z,17Z)/16:0) -> 1-20:5(5Z,8Z,11Z,14Z,17Z)-2-lysophosphatidylethanolamine + Triacylglycerol (16:1(9Z)/20:4(5Z,8Z,11Z,14Z)/16:0)  (cytosol)
   Genes: PHATRDRAFT_49702

459. Phospholipid: diacylglycerol acyltransferase (16:1(9Z)/20:4(5Z,8Z,11Z,14Z)/16:0)
   1,2-Diacyl-sn-glycerol(16:1(9Z)/20:4(5Z,8Z,11Z,14Z)) + Phosphatidylethanolamine(22:6(4Z,7Z,10Z,13Z,16Z,19Z)/16:0) -> 1-22:6(4Z,7Z,10Z,13Z,16Z,19Z)-2-lysophosphatidylethanolamine + Triacylglycerol (16:1(9Z)/20:4(5Z,8Z,11Z,14Z)/16:0)  (cytosol)
   Genes: PHATRDRAFT_49702

460. Phospholipid: diacylglycerol acyltransferase (16:0/20:5(5Z,8Z,11Z,14Z,17Z)/20:4(5Z,8Z,11Z,14Z))
   1,2-Diacyl-sn-glycerol(16:0/20:5(5Z,8Z,11Z,14Z,17Z)) + Phosphatidylcholine(14:0/20:4(5Z,8Z,11Z,14Z)) -> 1-14:0-2-lysophosphatidylcholine + Triacylglycerol (16:0/20:5(5Z,8Z,11Z,14Z,17Z)/20:4(5Z,8Z,11Z,14Z))  (cytosol)
   Genes: PHATRDRAFT_49702

461. Phospholipid: diacylglycerol acyltransferase (16:0/20:5(5Z,8Z,11Z,14Z,17Z)/20:4(5Z,8Z,11Z,14Z))
   1,2-Diacyl-sn-glycerol(16:0/20:5(5Z,8Z,11Z,14Z,17Z)) + Phosphatidylcholine(16:0/20:4(5Z,8Z,11Z,14Z)) -> 1-16:0-2-lysophosphatidylcholine + Triacylglycerol (16:0/20:5(5Z,8Z,11Z,14Z,17Z)/20:4(5Z,8Z,11Z,14Z))  (cytosol)
   Genes: PHATRDRAFT_49702

462. Phospholipid: diacylglycerol acyltransferase (16:0/20:5(5Z,8Z,11Z,14Z,17Z)/20:4(5Z,8Z,11Z,14Z))
   1,2-Diacyl-sn-glycerol(16:0/20:5(5Z,8Z,11Z,14Z,17Z)) + Phosphatidylcholine(16:1(9Z)/20:4(5Z,8Z,11Z,14Z)) -> 1-16:1(9Z)-2-lysophosphatidylcholine + Triacylglycerol (16:0/20:5(5Z,8Z,11Z,14Z,17Z)/20:4(5Z,8Z,11Z,14Z))  (cytosol)
   Genes: PHATRDRAFT_49702

463. Phospholipid: diacylglycerol acyltransferase (16:0/20:5(5Z,8Z,11Z,14Z,17Z)/20:4(5Z,8Z,11Z,14Z))
   1,2-Diacyl-sn-glycerol(16:0/20:5(5Z,8Z,11Z,14Z,17Z)) + Phosphatidylcholine(18:0/20:4(5Z,8Z,11Z,14Z)) -> 1-18:0-2-lysophosphatidylcholine + Triacylglycerol (16:0/20:5(5Z,8Z,11Z,14Z,17Z)/20:4(5Z,8Z,11Z,14Z))  (cytosol)
   Genes: PHATRDRAFT_49702

464. Phospholipid: diacylglycerol acyltransferase (16:0/20:5(5Z,8Z,11Z,14Z,17Z)/20:4(5Z,8Z,11Z,14Z))
   1,2-Diacyl-sn-glycerol(16:0/20:5(5Z,8Z,11Z,14Z,17Z)) + Phosphatidylcholine(18:2(9Z,12Z)/20:4(5Z,8Z,11Z,14Z)) -> 1-18:2(9Z,12Z)-2-lysophosphatidylcholine + Triacylglycerol (16:0/20:5(5Z,8Z,11Z,14Z,17Z)/20:4(5Z,8Z,11Z,14Z))  (cytosol)
   Genes: PHATRDRAFT_49702

465. Phospholipid: diacylglycerol acyltransferase (16:0/20:5(5Z,8Z,11Z,14Z,17Z)/20:4(5Z,8Z,11Z,14Z))
   1,2-Diacyl-sn-glycerol(16:0/20:5(5Z,8Z,11Z,14Z,17Z)) + Phosphatidylcholine(18:1(9Z)/20:4(5Z,8Z,11Z,14Z)) -> 1-18:1(9Z)-2-lysophosphatidylcholine + Triacylglycerol (16:0/20:5(5Z,8Z,11Z,14Z,17Z)/20:4(5Z,8Z,11Z,14Z))  (cytosol)
   Genes: PHATRDRAFT_49702

466. Phospholipid: diacylglycerol acyltransferase (16:0/20:5(5Z,8Z,11Z,14Z,17Z)/20:4(5Z,8Z,11Z,14Z))
   1,2-Diacyl-sn-glycerol(16:0/20:5(5Z,8Z,11Z,14Z,17Z)) + Phosphatidylcholine(20:5(5Z,8Z,11Z,14Z,17Z)/20:4(5Z,8Z,11Z,14Z)) -> 1-20:5(5Z,8Z,11Z,14Z,17Z)-2-lysophosphatidylcholine + Triacylglycerol (16:0/20:5(5Z,8Z,11Z,14Z,17Z)/20:4(5Z,8Z,11Z,14Z))  (cytosol)
   Genes: PHATRDRAFT_49702

467. Phospholipid: diacylglycerol acyltransferase (16:1(9Z)/20:4(5Z,8Z,11Z,14Z)/16:0)
   1,2-Diacyl-sn-glycerol(16:1(9Z)/20:4(5Z,8Z,11Z,14Z)) + Phosphatidylethanolamine(18:2(9Z,12Z)/16:0) -> 1-18:2(9Z,12Z)-2-lysophosphatidylethanolamine + Triacylglycerol (16:1(9Z)/20:4(5Z,8Z,11Z,14Z)/16:0)  (cytosol)
   Genes: PHATRDRAFT_49702

468. Phospholipid: diacylglycerol acyltransferase (16:1(9Z)/14:0/16:0)
   1,2-Diacyl-sn-glycerol(16:1(9Z)/14:0) + Phosphatidylcholine(14:0/16:0) -> 1-14:0-2-lysophosphatidylcholine + Triacylglycerol (16:1(9Z)/14:0/16:0)  (cytosol)
   Genes: PHATRDRAFT_49702

469. Phospholipid: diacylglycerol acyltransferase (16:1(9Z)/14:0/16:0)
   1,2-Diacyl-sn-glycerol(16:1(9Z)/14:0) + Phosphatidylcholine(16:0/16:0) -> 1-16:0-2-lysophosphatidylcholine + Triacylglycerol (16:1(9Z)/14:0/16:0)  (cytosol)
   Genes: PHATRDRAFT_49702

470. Phospholipid: diacylglycerol acyltransferase (16:0/20:5(5Z,8Z,11Z,14Z,17Z)/20:4(5Z,8Z,11Z,14Z))
   1,2-Diacyl-sn-glycerol(16:0/20:5(5Z,8Z,11Z,14Z,17Z)) + Phosphatidylcholine(22:6(4Z,7Z,10Z,13Z,16Z,19Z)/20:4(5Z,8Z,11Z,14Z)) -> 1-22:6(4Z,7Z,10Z,13Z,16Z,19Z)-2-lysophosphatidylcholine + Triacylglycerol (16:0/20:5(5Z,8Z,11Z,14Z,17Z)/20:4(5Z,8Z,11Z,14Z))  (cytosol)
   Genes: PHATRDRAFT_49702

471. Phospholipid: diacylglycerol acyltransferase (22:6(4Z,7Z,10Z,13Z,16Z,19Z)/20:5(5Z,8Z,11Z,14Z,17Z)/20:4(5Z,8Z,11Z,14Z))
   1,2-Diacyl-sn-glycerol(22:6(4Z,7Z,10Z,13Z,16Z,19Z)/20:5(5Z,8Z,11Z,14Z,17Z)) + Phosphatidylcholine(18:2(9Z,12Z)/20:4(5Z,8Z,11Z,14Z)) -> 1-18:2(9Z,12Z)-2-lysophosphatidylcholine + Triacylglycerol (22:6(4Z,7Z,10Z,13Z,16Z,19Z)/20:5(5Z,8Z,11Z,14Z,17Z)/20:4(5Z,8Z,11Z,14Z))  (cytosol)
   Genes: PHATRDRAFT_49702

472. Phospholipid: diacylglycerol acyltransferase (16:0/20:5(5Z,8Z,11Z,14Z,17Z)/20:4(5Z,8Z,11Z,14Z))
   1,2-Diacyl-sn-glycerol(16:0/20:5(5Z,8Z,11Z,14Z,17Z)) + Phosphatidylethanolamine(14:0/20:4(5Z,8Z,11Z,14Z)) -> 1-Acyl-sn-glycero-3-phosphoethanolamine (n-C14:0) + Triacylglycerol (16:0/20:5(5Z,8Z,11Z,14Z,17Z)/20:4(5Z,8Z,11Z,14Z))  (cytosol)
   Genes: PHATRDRAFT_49702

473. Phospholipid: diacylglycerol acyltransferase (16:0/20:5(5Z,8Z,11Z,14Z,17Z)/20:4(5Z,8Z,11Z,14Z))
   1,2-Diacyl-sn-glycerol(16:0/20:5(5Z,8Z,11Z,14Z,17Z)) + Phosphatidylethanolamine(16:0/20:4(5Z,8Z,11Z,14Z)) -> 1-Acyl-sn-glycero-3-phosphoethanolamine (n-C16:0) + Triacylglycerol (16:0/20:5(5Z,8Z,11Z,14Z,17Z)/20:4(5Z,8Z,11Z,14Z))  (cytosol)
   Genes: PHATRDRAFT_49702

474. Phospholipid: diacylglycerol acyltransferase (16:0/20:5(5Z,8Z,11Z,14Z,17Z)/20:4(5Z,8Z,11Z,14Z))
   1,2-Diacyl-sn-glycerol(16:0/20:5(5Z,8Z,11Z,14Z,17Z)) + Phosphatidylethanolamine(16:1(9Z)/20:4(5Z,8Z,11Z,14Z)) -> 1-Acyl-sn-glycero-3-phosphoethanolamine (n-C16:1) + Triacylglycerol (16:0/20:5(5Z,8Z,11Z,14Z,17Z)/20:4(5Z,8Z,11Z,14Z))  (cytosol)
   Genes: PHATRDRAFT_49702

475. Phospholipid: diacylglycerol acyltransferase (16:1(9Z)/14:0/16:0)
   1,2-Diacyl-sn-glycerol(16:1(9Z)/14:0) + Phosphatidylcholine(16:1(9Z)/16:0) -> 1-16:1(9Z)-2-lysophosphatidylcholine + Triacylglycerol (16:1(9Z)/14:0/16:0)  (cytosol)
   Genes: PHATRDRAFT_49702

476. Phospholipid: diacylglycerol acyltransferase (16:1(9Z)/14:0/16:0)
   1,2-Diacyl-sn-glycerol(16:1(9Z)/14:0) + Phosphatidylcholine(18:0/16:0) -> 1-18:0-2-lysophosphatidylcholine + Triacylglycerol (16:1(9Z)/14:0/16:0)  (cytosol)
   Genes: PHATRDRAFT_49702

477. Phospholipid: diacylglycerol acyltransferase (16:1(9Z)/14:0/16:0)
   1,2-Diacyl-sn-glycerol(16:1(9Z)/14:0) + Phosphatidylcholine(18:1(9Z)/16:0) -> 1-18:1(9Z)-2-lysophosphatidylcholine + Triacylglycerol (16:1(9Z)/14:0/16:0)  (cytosol)
   Genes: PHATRDRAFT_49702

478. Phospholipid: diacylglycerol acyltransferase (16:1(9Z)/14:0/16:0)
   1,2-Diacyl-sn-glycerol(16:1(9Z)/14:0) + Phosphatidylcholine(20:5(5Z,8Z,11Z,14Z,17Z)/16:0) -> 1-20:5(5Z,8Z,11Z,14Z,17Z)-2-lysophosphatidylcholine + Triacylglycerol (16:1(9Z)/14:0/16:0)  (cytosol)
   Genes: PHATRDRAFT_49702

479. Phospholipid: diacylglycerol acyltransferase (16:0/20:5(5Z,8Z,11Z,14Z,17Z)/20:4(5Z,8Z,11Z,14Z))
   1,2-Diacyl-sn-glycerol(16:0/20:5(5Z,8Z,11Z,14Z,17Z)) + Phosphatidylethanolamine(18:0/20:4(5Z,8Z,11Z,14Z)) -> 1-Acyl-sn-glycero-3-phosphoethanolamine (n-C18:0) + Triacylglycerol (16:0/20:5(5Z,8Z,11Z,14Z,17Z)/20:4(5Z,8Z,11Z,14Z))  (cytosol)
   Genes: PHATRDRAFT_49702

480. Phospholipid: diacylglycerol acyltransferase (16:0/20:5(5Z,8Z,11Z,14Z,17Z)/20:4(5Z,8Z,11Z,14Z))
   1,2-Diacyl-sn-glycerol(16:0/20:5(5Z,8Z,11Z,14Z,17Z)) + Phosphatidylethanolamine(18:2(9Z,12Z)/20:4(5Z,8Z,11Z,14Z)) -> 1-18:2(9Z,12Z)-2-lysophosphatidylethanolamine + Triacylglycerol (16:0/20:5(5Z,8Z,11Z,14Z,17Z)/20:4(5Z,8Z,11Z,14Z))  (cytosol)
   Genes: PHATRDRAFT_49702

481. Phospholipid: diacylglycerol acyltransferase (16:0/20:5(5Z,8Z,11Z,14Z,17Z)/20:4(5Z,8Z,11Z,14Z))
   1,2-Diacyl-sn-glycerol(16:0/20:5(5Z,8Z,11Z,14Z,17Z)) + Phosphatidylethanolamine(18:1(9Z)/20:4(5Z,8Z,11Z,14Z)) -> 1-Acyl-sn-glycero-3-phosphoethanolamine (n-C18:1) + Triacylglycerol (16:0/20:5(5Z,8Z,11Z,14Z,17Z)/20:4(5Z,8Z,11Z,14Z))  (cytosol)
   Genes: PHATRDRAFT_49702

482. Phospholipid: diacylglycerol acyltransferase (16:0/20:5(5Z,8Z,11Z,14Z,17Z)/20:4(5Z,8Z,11Z,14Z))
   1,2-Diacyl-sn-glycerol(16:0/20:5(5Z,8Z,11Z,14Z,17Z)) + Phosphatidylethanolamine(20:5(5Z,8Z,11Z,14Z,17Z)/20:4(5Z,8Z,11Z,14Z)) -> 1-20:5(5Z,8Z,11Z,14Z,17Z)-2-lysophosphatidylethanolamine + Triacylglycerol (16:0/20:5(5Z,8Z,11Z,14Z,17Z)/20:4(5Z,8Z,11Z,14Z))  (cytosol)
   Genes: PHATRDRAFT_49702

483. Phospholipid: diacylglycerol acyltransferase (16:1(9Z)/14:0/16:0)
   1,2-Diacyl-sn-glycerol(16:1(9Z)/14:0) + Phosphatidylcholine(22:6(4Z,7Z,10Z,13Z,16Z,19Z)/16:0) -> 1-22:6(4Z,7Z,10Z,13Z,16Z,19Z)-2-lysophosphatidylcholine + Triacylglycerol (16:1(9Z)/14:0/16:0)  (cytosol)
   Genes: PHATRDRAFT_49702

484. Phospholipid: diacylglycerol acyltransferase (16:1(9Z)/14:0/16:0)
   1,2-Diacyl-sn-glycerol(16:1(9Z)/14:0) + Phosphatidylcholine(18:2(9Z,12Z)/16:0) -> 1-18:2(9Z,12Z)-2-lysophosphatidylcholine + Triacylglycerol (16:1(9Z)/14:0/16:0)  (cytosol)
   Genes: PHATRDRAFT_49702

485. Phospholipid: diacylglycerol acyltransferase (16:1(9Z)/14:0/16:0)
   1,2-Diacyl-sn-glycerol(16:1(9Z)/14:0) + Phosphatidylethanolamine(14:0/16:0) -> 1-Acyl-sn-glycero-3-phosphoethanolamine (n-C14:0) + Triacylglycerol (16:1(9Z)/14:0/16:0)  (cytosol)
   Genes: PHATRDRAFT_49702

486. Phospholipid: diacylglycerol acyltransferase (16:1(9Z)/14:0/16:0)
   1,2-Diacyl-sn-glycerol(16:1(9Z)/14:0) + Phosphatidylethanolamine (dihexadecanoyl, n-C16:0) -> 1-Acyl-sn-glycero-3-phosphoethanolamine (n-C16:0) + Triacylglycerol (16:1(9Z)/14:0/16:0)  (cytosol)
   Genes: PHATRDRAFT_49702

487. Phospholipid: diacylglycerol acyltransferase (16:0/20:5(5Z,8Z,11Z,14Z,17Z)/20:4(5Z,8Z,11Z,14Z))
   1,2-Diacyl-sn-glycerol(16:0/20:5(5Z,8Z,11Z,14Z,17Z)) + Phosphatidylethanolamine(22:6(4Z,7Z,10Z,13Z,16Z,19Z)/20:4(5Z,8Z,11Z,14Z)) -> 1-22:6(4Z,7Z,10Z,13Z,16Z,19Z)-2-lysophosphatidylethanolamine + Triacylglycerol (16:0/20:5(5Z,8Z,11Z,14Z,17Z)/20:4(5Z,8Z,11Z,14Z))  (cytosol)
   Genes: PHATRDRAFT_49702

488. Phospholipid: diacylglycerol acyltransferase (16:1(9Z)/14:0/16:0)
   1,2-Diacyl-sn-glycerol(16:1(9Z)/14:0) + Phosphatidylethanolamine(16:1(9Z)/16:0) -> 1-Acyl-sn-glycero-3-phosphoethanolamine (n-C16:1) + Triacylglycerol (16:1(9Z)/14:0/16:0)  (cytosol)
   Genes: PHATRDRAFT_49702

489. Phospholipid: diacylglycerol acyltransferase (22:6(4Z,7Z,10Z,13Z,16Z,19Z)/20:5(5Z,8Z,11Z,14Z,17Z)/20:4(5Z,8Z,11Z,14Z))
   1,2-Diacyl-sn-glycerol(22:6(4Z,7Z,10Z,13Z,16Z,19Z)/20:5(5Z,8Z,11Z,14Z,17Z)) + Phosphatidylcholine(18:1(9Z)/20:4(5Z,8Z,11Z,14Z)) -> 1-18:1(9Z)-2-lysophosphatidylcholine + Triacylglycerol (22:6(4Z,7Z,10Z,13Z,16Z,19Z)/20:5(5Z,8Z,11Z,14Z,17Z)/20:4(5Z,8Z,11Z,14Z))  (cytosol)
   Genes: PHATRDRAFT_49702

490. Phospholipid: diacylglycerol acyltransferase (16:1(9Z)/14:0/16:0)
   1,2-Diacyl-sn-glycerol(16:1(9Z)/14:0) + Phosphatidylethanolamine(18:0/16:0) -> 1-Acyl-sn-glycero-3-phosphoethanolamine (n-C18:0) + Triacylglycerol (16:1(9Z)/14:0/16:0)  (cytosol)
   Genes: PHATRDRAFT_49702

491. Phospholipid: diacylglycerol acyltransferase (16:1(9Z)/14:0/16:0)
   1,2-Diacyl-sn-glycerol(16:1(9Z)/14:0) + Phosphatidylethanolamine(18:1(9Z)/16:0) -> 1-Acyl-sn-glycero-3-phosphoethanolamine (n-C18:1) + Triacylglycerol (16:1(9Z)/14:0/16:0)  (cytosol)
   Genes: PHATRDRAFT_49702

492. Phospholipid: diacylglycerol acyltransferase (16:0/20:5(5Z,8Z,11Z,14Z,17Z)/18:3(6Z,9Z,12Z))
   1,2-Diacyl-sn-glycerol(16:0/20:5(5Z,8Z,11Z,14Z,17Z)) + Phosphatidylcholine(14:0/18:3(6Z,9Z,12Z)) -> 1-14:0-2-lysophosphatidylcholine + Triacylglycerol (16:0/20:5(5Z,8Z,11Z,14Z,17Z)/18:3(6Z,9Z,12Z))  (cytosol)
   Genes: PHATRDRAFT_49702

493. Phospholipid: diacylglycerol acyltransferase (16:0/20:5(5Z,8Z,11Z,14Z,17Z)/18:3(6Z,9Z,12Z))
   1,2-Diacyl-sn-glycerol(16:0/20:5(5Z,8Z,11Z,14Z,17Z)) + Phosphatidylcholine(16:0/18:3(6Z,9Z,12Z)) -> 1-16:0-2-lysophosphatidylcholine + Triacylglycerol (16:0/20:5(5Z,8Z,11Z,14Z,17Z)/18:3(6Z,9Z,12Z))  (cytosol)
   Genes: PHATRDRAFT_49702

494. Phospholipid: diacylglycerol acyltransferase (16:0/20:5(5Z,8Z,11Z,14Z,17Z)/18:3(6Z,9Z,12Z))
   1,2-Diacyl-sn-glycerol(16:0/20:5(5Z,8Z,11Z,14Z,17Z)) + Phosphatidylcholine(16:1(9Z)/18:3(6Z,9Z,12Z)) -> 1-16:1(9Z)-2-lysophosphatidylcholine + Triacylglycerol (16:0/20:5(5Z,8Z,11Z,14Z,17Z)/18:3(6Z,9Z,12Z))  (cytosol)
   Genes: PHATRDRAFT_49702

495. Phospholipid: diacylglycerol acyltransferase (16:1(9Z)/14:0/16:0)
   1,2-Diacyl-sn-glycerol(16:1(9Z)/14:0) + Phosphatidylethanolamine(20:5(5Z,8Z,11Z,14Z,17Z)/16:0) -> 1-20:5(5Z,8Z,11Z,14Z,17Z)-2-lysophosphatidylethanolamine + Triacylglycerol (16:1(9Z)/14:0/16:0)  (cytosol)
   Genes: PHATRDRAFT_49702

496. Phospholipid: diacylglycerol acyltransferase (16:1(9Z)/14:0/16:0)
   1,2-Diacyl-sn-glycerol(16:1(9Z)/14:0) + Phosphatidylethanolamine(22:6(4Z,7Z,10Z,13Z,16Z,19Z)/16:0) -> 1-22:6(4Z,7Z,10Z,13Z,16Z,19Z)-2-lysophosphatidylethanolamine + Triacylglycerol (16:1(9Z)/14:0/16:0)  (cytosol)
   Genes: PHATRDRAFT_49702

497. Phospholipid: diacylglycerol acyltransferase (16:0/20:5(5Z,8Z,11Z,14Z,17Z)/18:3(6Z,9Z,12Z))
   1,2-Diacyl-sn-glycerol(16:0/20:5(5Z,8Z,11Z,14Z,17Z)) + Phosphatidylcholine(18:0/18:3(6Z,9Z,12Z)) -> 1-18:0-2-lysophosphatidylcholine + Triacylglycerol (16:0/20:5(5Z,8Z,11Z,14Z,17Z)/18:3(6Z,9Z,12Z))  (cytosol)
   Genes: PHATRDRAFT_49702

498. Phospholipid: diacylglycerol acyltransferase (16:1(9Z)/14:0/16:0)
   1,2-Diacyl-sn-glycerol(16:1(9Z)/14:0) + Phosphatidylethanolamine(18:2(9Z,12Z)/16:0) -> 1-18:2(9Z,12Z)-2-lysophosphatidylethanolamine + Triacylglycerol (16:1(9Z)/14:0/16:0)  (cytosol)
   Genes: PHATRDRAFT_49702

499. Phospholipid: diacylglycerol acyltransferase (16:0/20:5(5Z,8Z,11Z,14Z,17Z)/18:3(6Z,9Z,12Z))
   1,2-Diacyl-sn-glycerol(16:0/20:5(5Z,8Z,11Z,14Z,17Z)) + Phosphatidylcholine(18:2(9Z,12Z)/18:3(6Z,9Z,12Z)) -> 1-18:2(9Z,12Z)-2-lysophosphatidylcholine + Triacylglycerol (16:0/20:5(5Z,8Z,11Z,14Z,17Z)/18:3(6Z,9Z,12Z))  (cytosol)
   Genes: PHATRDRAFT_49702

500. Phospholipid: diacylglycerol acyltransferase (22:6(4Z,7Z,10Z,13Z,16Z,19Z)/20:5(5Z,8Z,11Z,14Z,17Z)/20:4(5Z,8Z,11Z,14Z))
   1,2-Diacyl-sn-glycerol(22:6(4Z,7Z,10Z,13Z,16Z,19Z)/20:5(5Z,8Z,11Z,14Z,17Z)) + Phosphatidylcholine(20:5(5Z,8Z,11Z,14Z,17Z)/20:4(5Z,8Z,11Z,14Z)) -> 1-20:5(5Z,8Z,11Z,14Z,17Z)-2-lysophosphatidylcholine + Triacylglycerol (22:6(4Z,7Z,10Z,13Z,16Z,19Z)/20:5(5Z,8Z,11Z,14Z,17Z)/20:4(5Z,8Z,11Z,14Z))  (cytosol)
   Genes: PHATRDRAFT_49702

501. Phospholipid: diacylglycerol acyltransferase (16:0/20:5(5Z,8Z,11Z,14Z,17Z)/18:3(6Z,9Z,12Z))
   1,2-Diacyl-sn-glycerol(16:0/20:5(5Z,8Z,11Z,14Z,17Z)) + Phosphatidylcholine(18:1(9Z)/18:3(6Z,9Z,12Z)) -> 1-18:1(9Z)-2-lysophosphatidylcholine + Triacylglycerol (16:0/20:5(5Z,8Z,11Z,14Z,17Z)/18:3(6Z,9Z,12Z))  (cytosol)
   Genes: PHATRDRAFT_49702

502. Phospholipid: diacylglycerol acyltransferase (16:0/20:5(5Z,8Z,11Z,14Z,17Z)/18:3(6Z,9Z,12Z))
   1,2-Diacyl-sn-glycerol(16:0/20:5(5Z,8Z,11Z,14Z,17Z)) + Phosphatidylcholine(20:5(5Z,8Z,11Z,14Z,17Z)/18:3(6Z,9Z,12Z)) -> 1-20:5(5Z,8Z,11Z,14Z,17Z)-2-lysophosphatidylcholine + Triacylglycerol (16:0/20:5(5Z,8Z,11Z,14Z,17Z)/18:3(6Z,9Z,12Z))  (cytosol)
   Genes: PHATRDRAFT_49702

503. Phospholipid: diacylglycerol acyltransferase (16:0/16:0/16:0)
   1,2-Diacyl-sn-glycerol (dihexadecanoyl, n-C16:0) + Phosphatidylcholine(14:0/16:0) -> 1-14:0-2-lysophosphatidylcholine + Triacylglycerol (16:0/16:0/16:0)  (cytosol)
   Genes: PHATRDRAFT_49702

504. Phospholipid: diacylglycerol acyltransferase (16:0/16:0/16:0)
   1,2-Diacyl-sn-glycerol (dihexadecanoyl, n-C16:0) + Phosphatidylcholine(16:0/16:0) -> 1-16:0-2-lysophosphatidylcholine + Triacylglycerol (16:0/16:0/16:0)  (cytosol)
   Genes: PHATRDRAFT_49702

505. Phospholipid: diacylglycerol acyltransferase (16:0/16:0/16:0)
   1,2-Diacyl-sn-glycerol (dihexadecanoyl, n-C16:0) + Phosphatidylcholine(16:1(9Z)/16:0) -> 1-16:1(9Z)-2-lysophosphatidylcholine + Triacylglycerol (16:0/16:0/16:0)  (cytosol)
   Genes: PHATRDRAFT_49702

506. Phospholipid: diacylglycerol acyltransferase (16:0/16:0/16:0)
   1,2-Diacyl-sn-glycerol (dihexadecanoyl, n-C16:0) + Phosphatidylcholine(18:0/16:0) -> 1-18:0-2-lysophosphatidylcholine + Triacylglycerol (16:0/16:0/16:0)  (cytosol)
   Genes: PHATRDRAFT_49702

507. Phospholipid: diacylglycerol acyltransferase (16:0/16:0/16:0)
   1,2-Diacyl-sn-glycerol (dihexadecanoyl, n-C16:0) + Phosphatidylcholine(18:1(9Z)/16:0) -> 1-18:1(9Z)-2-lysophosphatidylcholine + Triacylglycerol (16:0/16:0/16:0)  (cytosol)
   Genes: PHATRDRAFT_49702

508. Phospholipid: diacylglycerol acyltransferase (16:0/16:0/16:0)
   1,2-Diacyl-sn-glycerol (dihexadecanoyl, n-C16:0) + Phosphatidylcholine(20:5(5Z,8Z,11Z,14Z,17Z)/16:0) -> 1-20:5(5Z,8Z,11Z,14Z,17Z)-2-lysophosphatidylcholine + Triacylglycerol (16:0/16:0/16:0)  (cytosol)
   Genes: PHATRDRAFT_49702

509. Phospholipid: diacylglycerol acyltransferase (16:0/20:5(5Z,8Z,11Z,14Z,17Z)/18:3(6Z,9Z,12Z))
   1,2-Diacyl-sn-glycerol(16:0/20:5(5Z,8Z,11Z,14Z,17Z)) + Phosphatidylcholine(22:6(4Z,7Z,10Z,13Z,16Z,19Z)/18:3(6Z,9Z,12Z)) -> 1-22:6(4Z,7Z,10Z,13Z,16Z,19Z)-2-lysophosphatidylcholine + Triacylglycerol (16:0/20:5(5Z,8Z,11Z,14Z,17Z)/18:3(6Z,9Z,12Z))  (cytosol)
   Genes: PHATRDRAFT_49702

510. Phospholipid: diacylglycerol acyltransferase (16:0/20:5(5Z,8Z,11Z,14Z,17Z)/18:3(6Z,9Z,12Z))
   1,2-Diacyl-sn-glycerol(16:0/20:5(5Z,8Z,11Z,14Z,17Z)) + Phosphatidylethanolamine(14:0/18:3(6Z,9Z,12Z)) -> 1-Acyl-sn-glycero-3-phosphoethanolamine (n-C14:0) + Triacylglycerol (16:0/20:5(5Z,8Z,11Z,14Z,17Z)/18:3(6Z,9Z,12Z))  (cytosol)
   Genes: PHATRDRAFT_49702

511. Phospholipid: diacylglycerol acyltransferase (16:0/20:5(5Z,8Z,11Z,14Z,17Z)/18:3(6Z,9Z,12Z))
   1,2-Diacyl-sn-glycerol(16:0/20:5(5Z,8Z,11Z,14Z,17Z)) + Phosphatidylethanolamine(16:0/18:3(6Z,9Z,12Z)) -> 1-Acyl-sn-glycero-3-phosphoethanolamine (n-C16:0) + Triacylglycerol (16:0/20:5(5Z,8Z,11Z,14Z,17Z)/18:3(6Z,9Z,12Z))  (cytosol)
   Genes: PHATRDRAFT_49702

512. Phospholipid: diacylglycerol acyltransferase (16:0/20:5(5Z,8Z,11Z,14Z,17Z)/18:3(6Z,9Z,12Z))
   1,2-Diacyl-sn-glycerol(16:0/20:5(5Z,8Z,11Z,14Z,17Z)) + Phosphatidylethanolamine(16:1(9Z)/18:3(6Z,9Z,12Z)) -> 1-Acyl-sn-glycero-3-phosphoethanolamine (n-C16:1) + Triacylglycerol (16:0/20:5(5Z,8Z,11Z,14Z,17Z)/18:3(6Z,9Z,12Z))  (cytosol)
   Genes: PHATRDRAFT_49702

513. Phospholipid: diacylglycerol acyltransferase (16:0/20:5(5Z,8Z,11Z,14Z,17Z)/18:3(6Z,9Z,12Z))
   1,2-Diacyl-sn-glycerol(16:0/20:5(5Z,8Z,11Z,14Z,17Z)) + Phosphatidylethanolamine(18:0/18:3(6Z,9Z,12Z)) -> 1-Acyl-sn-glycero-3-phosphoethanolamine (n-C18:0) + Triacylglycerol (16:0/20:5(5Z,8Z,11Z,14Z,17Z)/18:3(6Z,9Z,12Z))  (cytosol)
   Genes: PHATRDRAFT_49702

514. Phospholipid: diacylglycerol acyltransferase (16:0/20:5(5Z,8Z,11Z,14Z,17Z)/18:3(6Z,9Z,12Z))
   1,2-Diacyl-sn-glycerol(16:0/20:5(5Z,8Z,11Z,14Z,17Z)) + Phosphatidylethanolamine(18:2(9Z,12Z)/18:3(6Z,9Z,12Z)) -> 1-18:2(9Z,12Z)-2-lysophosphatidylethanolamine + Triacylglycerol (16:0/20:5(5Z,8Z,11Z,14Z,17Z)/18:3(6Z,9Z,12Z))  (cytosol)
   Genes: PHATRDRAFT_49702

515. Phospholipid: diacylglycerol acyltransferase (22:6(4Z,7Z,10Z,13Z,16Z,19Z)/20:5(5Z,8Z,11Z,14Z,17Z)/20:4(5Z,8Z,11Z,14Z))
   1,2-Diacyl-sn-glycerol(22:6(4Z,7Z,10Z,13Z,16Z,19Z)/20:5(5Z,8Z,11Z,14Z,17Z)) + Phosphatidylcholine(22:6(4Z,7Z,10Z,13Z,16Z,19Z)/20:4(5Z,8Z,11Z,14Z)) -> 1-22:6(4Z,7Z,10Z,13Z,16Z,19Z)-2-lysophosphatidylcholine + Triacylglycerol (22:6(4Z,7Z,10Z,13Z,16Z,19Z)/20:5(5Z,8Z,11Z,14Z,17Z)/20:4(5Z,8Z,11Z,14Z))  (cytosol)
   Genes: PHATRDRAFT_49702

516. Phospholipid: diacylglycerol acyltransferase (16:0/20:5(5Z,8Z,11Z,14Z,17Z)/18:3(6Z,9Z,12Z))
   1,2-Diacyl-sn-glycerol(16:0/20:5(5Z,8Z,11Z,14Z,17Z)) + Phosphatidylethanolamine(18:1(9Z)/18:3(6Z,9Z,12Z)) -> 1-Acyl-sn-glycero-3-phosphoethanolamine (n-C18:1) + Triacylglycerol (16:0/20:5(5Z,8Z,11Z,14Z,17Z)/18:3(6Z,9Z,12Z))  (cytosol)
   Genes: PHATRDRAFT_49702

517. Phospholipid: diacylglycerol acyltransferase (16:0/20:5(5Z,8Z,11Z,14Z,17Z)/18:3(6Z,9Z,12Z))
   1,2-Diacyl-sn-glycerol(16:0/20:5(5Z,8Z,11Z,14Z,17Z)) + Phosphatidylethanolamine(20:5(5Z,8Z,11Z,14Z,17Z)/18:3(6Z,9Z,12Z)) -> 1-20:5(5Z,8Z,11Z,14Z,17Z)-2-lysophosphatidylethanolamine + Triacylglycerol (16:0/20:5(5Z,8Z,11Z,14Z,17Z)/18:3(6Z,9Z,12Z))  (cytosol)
   Genes: PHATRDRAFT_49702

518. Phospholipid: diacylglycerol acyltransferase (16:0/20:5(5Z,8Z,11Z,14Z,17Z)/22:6(4Z,7Z,10Z,13Z,16Z,19Z))
   1,2-Diacyl-sn-glycerol(16:0/20:5(5Z,8Z,11Z,14Z,17Z)) + Phosphatidylcholine(18:0/22:6(4Z,7Z,10Z,13Z,16Z,19Z)) -> 1-18:0-2-lysophosphatidylcholine + Triacylglycerol (16:0/20:5(5Z,8Z,11Z,14Z,17Z)/22:6(4Z,7Z,10Z,13Z,16Z,19Z))  (cytosol)
   Genes: PHATRDRAFT_49702

519. Phospholipid: diacylglycerol acyltransferase (16:0/20:5(5Z,8Z,11Z,14Z,17Z)/22:6(4Z,7Z,10Z,13Z,16Z,19Z))
   1,2-Diacyl-sn-glycerol(16:0/20:5(5Z,8Z,11Z,14Z,17Z)) + Phosphatidylcholine(18:1(9Z)/22:6(4Z,7Z,10Z,13Z,16Z,19Z)) -> 1-18:1(9Z)-2-lysophosphatidylcholine + Triacylglycerol (16:0/20:5(5Z,8Z,11Z,14Z,17Z)/22:6(4Z,7Z,10Z,13Z,16Z,19Z))  (cytosol)
   Genes: PHATRDRAFT_49702

520. Phospholipid: diacylglycerol acyltransferase (16:0/20:5(5Z,8Z,11Z,14Z,17Z)/22:6(4Z,7Z,10Z,13Z,16Z,19Z))
   1,2-Diacyl-sn-glycerol(16:0/20:5(5Z,8Z,11Z,14Z,17Z)) + Phosphatidylcholine(20:5(5Z,8Z,11Z,14Z,17Z)/22:6(4Z,7Z,10Z,13Z,16Z,19Z)) -> 1-20:5(5Z,8Z,11Z,14Z,17Z)-2-lysophosphatidylcholine + Triacylglycerol (16:0/20:5(5Z,8Z,11Z,14Z,17Z)/22:6(4Z,7Z,10Z,13Z,16Z,19Z))  (cytosol)
   Genes: PHATRDRAFT_49702

521. Phospholipid: diacylglycerol acyltransferase (16:0/20:5(5Z,8Z,11Z,14Z,17Z)/22:6(4Z,7Z,10Z,13Z,16Z,19Z))
   1,2-Diacyl-sn-glycerol(16:0/20:5(5Z,8Z,11Z,14Z,17Z)) + Phosphatidylcholine(22:6(4Z,7Z,10Z,13Z,16Z,19Z)/22:6(4Z,7Z,10Z,13Z,16Z,19Z)) -> 1-22:6(4Z,7Z,10Z,13Z,16Z,19Z)-2-lysophosphatidylcholine + Triacylglycerol (16:0/20:5(5Z,8Z,11Z,14Z,17Z)/22:6(4Z,7Z,10Z,13Z,16Z,19Z))  (cytosol)
   Genes: PHATRDRAFT_49702

522. Phospholipid: diacylglycerol acyltransferase (16:0/20:5(5Z,8Z,11Z,14Z,17Z)/18:3(6Z,9Z,12Z))
   1,2-Diacyl-sn-glycerol(16:0/20:5(5Z,8Z,11Z,14Z,17Z)) + Phosphatidylethanolamine(22:6(4Z,7Z,10Z,13Z,16Z,19Z)/18:3(6Z,9Z,12Z)) -> 1-22:6(4Z,7Z,10Z,13Z,16Z,19Z)-2-lysophosphatidylethanolamine + Triacylglycerol (16:0/20:5(5Z,8Z,11Z,14Z,17Z)/18:3(6Z,9Z,12Z))  (cytosol)
   Genes: PHATRDRAFT_49702

523. Phospholipid: diacylglycerol acyltransferase (16:1(9Z)/16:1(9Z)/18:3(6Z,9Z,12Z))
   1,2-Diacyl-sn-glycerol (dihexadec-9-enoyl, n-C16:1) + Phosphatidylcholine(14:0/18:3(6Z,9Z,12Z)) -> 1-14:0-2-lysophosphatidylcholine + Triacylglycerol (16:1(9Z)/16:1(9Z)/18:3(6Z,9Z,12Z))  (cytosol)
   Genes: PHATRDRAFT_49702

524. Phospholipid: diacylglycerol acyltransferase (22:6(4Z,7Z,10Z,13Z,16Z,19Z)/20:5(5Z,8Z,11Z,14Z,17Z)/20:4(5Z,8Z,11Z,14Z))
   1,2-Diacyl-sn-glycerol(22:6(4Z,7Z,10Z,13Z,16Z,19Z)/20:5(5Z,8Z,11Z,14Z,17Z)) + Phosphatidylethanolamine(14:0/20:4(5Z,8Z,11Z,14Z)) -> 1-Acyl-sn-glycero-3-phosphoethanolamine (n-C14:0) + Triacylglycerol (22:6(4Z,7Z,10Z,13Z,16Z,19Z)/20:5(5Z,8Z,11Z,14Z,17Z)/20:4(5Z,8Z,11Z,14Z))  (cytosol)
   Genes: PHATRDRAFT_49702

525. Phospholipid: diacylglycerol acyltransferase (16:1(9Z)/16:1(9Z)/18:3(6Z,9Z,12Z))
   1,2-Diacyl-sn-glycerol (dihexadec-9-enoyl, n-C16:1) + Phosphatidylcholine(16:0/18:3(6Z,9Z,12Z)) -> 1-16:0-2-lysophosphatidylcholine + Triacylglycerol (16:1(9Z)/16:1(9Z)/18:3(6Z,9Z,12Z))  (cytosol)
   Genes: PHATRDRAFT_49702

526. Phospholipid: diacylglycerol acyltransferase (16:1(9Z)/16:1(9Z)/18:3(6Z,9Z,12Z))
   1,2-Diacyl-sn-glycerol (dihexadec-9-enoyl, n-C16:1) + Phosphatidylcholine(16:1(9Z)/18:3(6Z,9Z,12Z)) -> 1-16:1(9Z)-2-lysophosphatidylcholine + Triacylglycerol (16:1(9Z)/16:1(9Z)/18:3(6Z,9Z,12Z))  (cytosol)
   Genes: PHATRDRAFT_49702

527. Phospholipid: diacylglycerol acyltransferase (16:1(9Z)/16:1(9Z)/18:3(6Z,9Z,12Z))
   1,2-Diacyl-sn-glycerol (dihexadec-9-enoyl, n-C16:1) + Phosphatidylcholine(18:0/18:3(6Z,9Z,12Z)) -> 1-18:0-2-lysophosphatidylcholine + Triacylglycerol (16:1(9Z)/16:1(9Z)/18:3(6Z,9Z,12Z))  (cytosol)
   Genes: PHATRDRAFT_49702

528. Phospholipid: diacylglycerol acyltransferase (16:1(9Z)/16:1(9Z)/18:3(6Z,9Z,12Z))
   1,2-Diacyl-sn-glycerol (dihexadec-9-enoyl, n-C16:1) + Phosphatidylcholine(18:2(9Z,12Z)/18:3(6Z,9Z,12Z)) -> 1-18:2(9Z,12Z)-2-lysophosphatidylcholine + Triacylglycerol (16:1(9Z)/16:1(9Z)/18:3(6Z,9Z,12Z))  (cytosol)
   Genes: PHATRDRAFT_49702

529. Phospholipid: diacylglycerol acyltransferase (16:1(9Z)/16:1(9Z)/18:3(6Z,9Z,12Z))
   1,2-Diacyl-sn-glycerol (dihexadec-9-enoyl, n-C16:1) + Phosphatidylcholine(18:1(9Z)/18:3(6Z,9Z,12Z)) -> 1-18:1(9Z)-2-lysophosphatidylcholine + Triacylglycerol (16:1(9Z)/16:1(9Z)/18:3(6Z,9Z,12Z))  (cytosol)
   Genes: PHATRDRAFT_49702

530. Phospholipid: diacylglycerol acyltransferase (16:1(9Z)/16:1(9Z)/18:3(6Z,9Z,12Z))
   1,2-Diacyl-sn-glycerol (dihexadec-9-enoyl, n-C16:1) + Phosphatidylcholine(20:5(5Z,8Z,11Z,14Z,17Z)/18:3(6Z,9Z,12Z)) -> 1-20:5(5Z,8Z,11Z,14Z,17Z)-2-lysophosphatidylcholine + Triacylglycerol (16:1(9Z)/16:1(9Z)/18:3(6Z,9Z,12Z))  (cytosol)
   Genes: PHATRDRAFT_49702

Subsystem: Triacylglycerol biosynthesis